MNXR119571: pentanoyl-CoA:acetate CoA-transferase

Reaction: acetyl-CoA + pentanoate = pentanoyl-CoA + acetate
Mass and charge balanced.
Compounds:
- acetyl-CoA (MNXM1104266; chebi:57288), C23H34N7O17P3S, charge -4, SMILES CC(=O)SCCNC(=O)CCNC(=O)[C@H](O)C(C)(C)COP(=O)([O-])OP(=O)([O-])OC[C@H]1O[C@@H](N2C=NC3=C2N=CN=C3N)[C@H](O)[C@@H]1OP(=O)([O-])[O-]
- pentanoate (MNXM3382; chebi:31011), C5H9O2, charge -1, SMILES CCCCC(=O)[O-]
- pentanoyl-CoA (MNXM1104372; chebi:57389), C26H40N7O17P3S, charge -4, SMILES CCCCC(=O)SCCNC(=O)CCNC(=O)[C@H](O)C(C)(C)COP(=O)([O-])OP(=O)([O-])OC[C@H]1O[C@@H](N2C=NC3=C2N=CN=C3N)[C@H](O)[C@@H]1OP(=O)([O-])[O-]
- acetate (MNXM26; chebi:30089), C2H3O2, charge -1, SMILES CC(=O)[O-]
EC numbers: 2.8.3.8 (acetate CoA-transferase)

The same reaction in each source database:
- MetaCyc RXN-15727 (pentanoyl-CoA:acetate CoA-transferase): pentanoyl-CoA + acetate => pentanoate + acetyl-CoA
- ModelSEED rxn45006: Acetate + Pentanoyl-CoA = Acetyl-CoA + Valerate
- VMH VALCOAACCOAT: Acetate + Pentanoyl Coenzyme A => Acetyl-CoA + Valeric Acid
